PTPN18 (Homo sapiens): relations recorded in PhosphoSitePlus

PTPN18 has its phosphorylation controlled by TEC [PMID 14679216, 15951569, 16946300, 17016520, 17389395, 18083107 and 18 more].